A KEGG ortholog group

Pathways
- Quorum sensing (map02024)

Name of this ortholog: protein XagA
KEGG ortholog K20326
Symbol: xagA

References
- Tao F et al. Quorum sensing modulation of a putative glycosyltransferase gene cluster essential for Xanthomonas campestris biofilm formation. Environ Microbiol 12:3159-70 (2010) PMID:20636376
